magnesium-protoporphyrin-IX 13-monomethyl ester,NADPH:oxygen oxidoreductase (hydroxylating)
KEGG reaction R06265

Equation:
Magnesium protoporphyrin monomethyl ester + NADPH + H+ + Oxygen <=> 13(1)-Hydroxy-magnesium-protoporphyrin IX 13-monomethyl ester + NADP+ + H2O

Compounds:
  H2O (C00001, H2O)
  NADPH (C00005, C21H30N7O17P3)
  NADP+ (C00006, C21H29N7O17P3)
  Oxygen (C00007, O2)
  H+ (C00080, H)
  Magnesium protoporphyrin monomethyl ester (C04536, C35H34MgN4O4)
  13(1)-Hydroxy-magnesium-protoporphyrin IX 13-monomethyl ester (C11829, C35H34MgN4O5)

Substrate-product pairs:
  NADPH / NADP+ (RC00001)
  Magnesium protoporphyrin monomethyl ester / 13(1)-Hydroxy-magnesium-protoporphyrin IX 13-monomethyl ester (RC00741)

Pathways:
  Porphyrin metabolism (map00860)
  Biosynthesis of secondary metabolites (map01110)

Enzymes:
  magnesium-protoporphyrin IX monomethyl ester (oxidative) cyclase (EC 1.14.13.81)

Orthologs:
  magnesium-protoporphyrin IX monomethyl ester (oxidative) cyclase (acsF, chlE, K04035): Arabidopsis CRD1

Comment:
  the first step of three-step reaction (see R10068, R06265+R06266+R06267)

Cross-references:
  RHEA: 24275
